Pathway figure: The biosynthetic secretory pathway for CT
Paper: Calcitonin and calcitonin receptors. Laura Masi, et al. Clin Cases Miner Bone Metab. 2007 May-Aug;4(2):117-122. PMC2781237, F2
Possible Homo sapiens genes, matched automatically to the figure's text: SLC16A1, MCAT, MCPH1, FANCE, ELOVL6, CISH, CNTN3, TRA-TGC7-1

Caption: The biosynthetic secretory pathway for CT. ProCT (ProCalcitonin) is cleaved into the Golgi apparatus by the action of a prohormone convertase enzymes (PCs). Consequently immature CT (iCT) present in the secretory vesicle, undergoes further proteolytic cleavage to release mature CT (mCT). Chromogranin B may function as a helper protein to favor trans-Golgi sorting to the regulated secretory pathway.
